etfdh (ZFIN:ZDB-GENE-040912-168)
Organism: Danio rerio
Type: Gene Ontology causal activity model

Annotated activities:
- etfdh acts causally upstream of or within respiratory electron transport chain [PMID 20020044]